# TRAPPC2L
Organism: Homo sapiens
Identifier: Q9UL33
Protein name: Trafficking protein particle complex subunit 2-like protein

Regulation collected from pathway and interaction resources:
1. Binding partners, no direction known: TRAPPC10 [HINT, Lit-BM-17; PMID 21525244, 33961781]; TRAPPC11 [HINT, Lit-BM-17; PMID 21525244, 33961781, 35271311]; TRAPPC3 [HINT, HPRD, HuRI, IntAct, Lit-BM-17, SPIKE; PMID 21453443, 21525244, 21827752, 33961781, 16189514, 25416956, 17145710]; TRAPPC6A [HINT, HuRI; PMID 21525244, 33961781]

Intercellular roles and location: intracellular